Roles of rhoptry neck proteins during invasion

Organism: Plasmodium falciparum 3D7
Source: Malaria Parasite Metabolic Pathways (MPMP)

Category: Cell-Cell Interactions > Invasion

Proteins in the map:
- AMA-1: PF3D7_1133400 (apical membrane antigen 1)
- RON2: PF3D7_1452000 (rhoptry neck protein 2)
- RON4: PF3D7_1116000 (rhoptry neck protein 4)
- RON5: PF3D7_0817700 (rhoptry neck protein 5)
